Pericytes of the neurovascular unit: Key functions and signaling pathways
Pericytes of the neurovascular unit: Key functions and signaling pathways. Melanie D. Sweeney, et al. Nat Neurosci. ;19(6):771-783. PMC5745011, F2

Platelet-derived growth factor-BB (PDGF-BB) secreted by endothelial cells binds to the PDGF receptor-β (PDGFRβ) on pericytes, causing receptor dimerization, autophosphorylation, and activation. Several Src homology 2 (SH2) domain-containing proteins (Src, Stat5, Grb2, phosphatidyl inositol 3-phosphate (PI3K), GTPase activating protein (GAP), SH2 tyrosine phosphatase (SHP-2), and phospholipase Cγ (PLCγ) bind to distinct phosphorylated (P) tyrosine (Y) residues SH2 domain-containing proteins bound to PDGFRβ differentially activate downstream signaling pathways to regulate pericyte survival, migration, apoptosis, proliferation and differentiation, as well as leukocyte trafficking, described as follows: Survival – promoted via PI3K-Akt activation of mammalian target of rapamycin (mTOR) and inhibition of caspase-9 and the SHP-2-mediated MAPK pathway; Migration – SHP-2-mediated MAPK pathway promotes cytoskeletal rearrangement and cell migration. Src activated Raf synergistically activates the MAPK pathway whereas GAP inhibition of Ras decreases MAPK signaling; Apoptosis – Extracellular advanced glycation endproducts (AGEs) induce intracellular reactive oxygen species (ROS) and FOXO1-mediated apoptosis, and PRKCD transcriptional expression of protein kinase C-δ (PKCδ) activates p38α MAPK to induce downstream production of ROS and mitochondrial cytochrome c release, resulting in apoptosis; Proliferation and differentiation – promoted by the PI3K pathway, specifically via PKC-TGF-β and PIP3-Akt transcriptional activation of NFκB; Leukocyte trafficking – PDGFRβ regulates pro-inflammatory responses, e.g., peripheral leukocyte trafficking into the CNS, via transcriptional expression of immune response signaling genes (e.g., cytokines and chemokines) and also via Akt-induced activation of NFκB and transcriptional expression of the novel activated leukocyte cell adhesion molecule (ALCAM).

Text mining of the figure suggests these Homo sapiens genes: PDGFRB, LRP1, SRC, GRB2, MTOR, FOXO1, SP1, EGFR, ALCAM
Text mining of the figure suggests these Mus musculus genes: Pdgfrb, Lrp1, Src, Grb2, ras, Prkcd, Mtor, Foxo1, Sp1, Egfr, Ie, Alcam
